Reaction: lutein (MNXM1371524) + an oxidized flavin (MNXM729100) + H2O (WATER) = a reduced flavin (MNXM728238) + O2 (MNXM735438) + zeinoxanthin (MNXM739741)
Not balanced or not checked.

The same reaction in each source database:
- MetaCyc: zeinoxanthin + a reduced [NADPH-hemoprotein reductase] + dioxygen => lutein + an oxidized [NADPH-hemoprotein reductase] + H2O

Names: carotene epsilon-hydroxylase
EC numbers: 1.14.14.158 (carotene epsilon-hydroxylase)
Source identifiers: MetaCyc RXN-5962
MetaNetX MNXR151770
